Text mining of the figure suggests these Homo sapiens genes: SMO, SUFU, SHH

Caption: SHH signaling pathway in GBM, particularly in GSCs: In the absence of the hedgehog (HH) ligand, the Ptch receptor inhibits Smo, leading to the formation of GliR, a repressor that suppresses the expression of target genes. Ptch and SUFU act as critical tumor suppressors in this context. When the HH ligand binds to Ptch, it induces the receptor's degradation, relieving the inhibition on Smo. This activates a signaling cascade through Smo, resulting in the formation of GliA, a transcription factor that drives the expression of genes promoting tumor proliferation and survival. Activation of this pathway significantly enhances tumor cell proliferation, fueling cancer growth and progression
Paper: Glioblastoma multiforme: insights into pathogenesis, key signaling pathways, and therapeutic strategies. Ashkan Pouyan, et al. Mol Cancer. 2025;24(NA). PMC11863469, F17
Pathway figure: SHH signaling pathway in GBM, particularly in GSCs: In the absence of the hedgehog (HH) ligand, the Ptch receptor inhibits Smo, leading to the formation of GliR, a repressor that suppresses the expression of target genes
